The Apoptosis-inducing Factor, Mitochondria-associated 1 (AIFM1) Family (TC 9.B.469)
============================================================

Transporter Classification Database family. Class 9: Incompletely Characterized Transport Systems; subclass 9.B: Putative transport proteins. 3 transport systems.

9.B.469.1.1  The apoptosis-inducing factor, mitochondria-associated 1 (AIFM1) protein of 613 aas possibly with as many as 4 TMSs, one near the N-terminus, one at about residue 80, another at about residue 130, another at about residue 500, and a fourth at the C-terminus. It is a regulator of apoptosis (Shi et al. 2024).
Example: AIFM1 of Homo sapiens
Protein: AIFM1 (O95831) - Apoptosis-inducing factor 1, mitochondrial - Homo sapiens (Human) - 1 TMS - Cytoplasm

9.B.469.1.2  AIFM1 of 613 aas; 95% identical to the human ortholog. This is the protein in pig that interacts with the African swine fever virus pE301R (Shi et al. 2024).
Example: AIFM1 of Sus scrofa
Protein: F1RTH3 - Apoptosis inducing factor mitochondria associated 1 - Sus scrofa (Pig) - 1 TMS - Mitochondrion

9.B.469.1.3  Apoptosis inducing factor mitochondria associated 1, AIFM1, of 613 aas.
Example: AIFM1 of Sarcophilus harrisii (Tasmanian devil) (Sarcophilus laniarius)
Protein: AIFM1 (G3WTU3) - Apoptosis inducing factor mitochondria associated 1 - Sarcophilus harrisii (Tasmanian devil) - 2 TMS - Mitochondrion